NOTCH3: innate immunity interactions
Curated in InnateDB. Organism: Homo sapiens.

CTCF physically associates with NOTCH3 gene (physical association; NOTCH3 DNA). chromatin immunoprecipitation assay, T cell, acute lymphoblastic leukemia cell line, PMID 24984200
CTCFL physically associates with NOTCH3 gene (physical association; NOTCH3 DNA). chromatin immunoprecipitation assay, T cell, acute lymphoblastic leukemia cell line, PMID 24984200